Caption: A putative scheme illustrating the mechanism by which Kin prevents LPS-induced ALI via activation of the AMPK/NRF2 signaling pathway.
Paper: The Activation of AMPK/NRF2 Pathway in Lung Epithelial Cells Is Involved in the Protective Effects of Kinsenoside on Lipopolysaccharide-Induced Acute Lung Injury. Yue Yang, et al. Oxid Med Cell Longev. 2022;2022:3589277. PMC8956386, F8
Pathway figure: Activation of AMPK/NRF2 Pathway in Lung Epithelial Cells Is Involved in the Protective Effects of Kinsenoside on Lipopolysaccharide-Induced Acute Lung Injury
